RNA pseudouridylate synthase domain-containing protein 3 (gene RPUSD3, UniProt Q6P087, HMDBP09200, locus 3p25.3)

Organism: Homo sapiens
Type: enzyme
EC: 5.4.99.-
Location: Cytoplasmic
General function: Involved in RNA binding
Domains: PseudoU_synth_2 (PF00849)

Associated metabolites
Pseudouridine

Gene Ontology
Function: isomerase activity; nucleic acid binding; catalytic activity; intramolecular transferase activity; rna binding; pseudouridine synthase activity; binding
Process: metabolic process; pseudouridine synthesis; rna modification; rna metabolic process; cellular macromolecule metabolic process; macromolecule metabolic process

References
PMID 14702039, PMID 15489334, PMID 16641997